Working model of neutrophil-macrophage crosstalk via NET-bound HMGB1 during activation of neutrophils by mineralo-organic particles
Mineral particles stimulate innate immunity through neutrophil extracellular traps containing HMGB1. Hsin-Hsin Peng, et al. Sci Rep. 2017;7:16628. PMC5709501, F8

Working model of neutrophil-macrophage crosstalk via NET-bound HMGB1 during activation of neutrophils by mineralo-organic particles. When exposed to mineral particles, neutrophils interact with the particulate matters, which in turn lead to ROS production and NETosis. The released NETs deliver danger signals to bystander macrophages via NET-bound HMGB1. The NET-bound HMGB1 signals via a TLR2/TLR4-dependent pathway and initiates pro-inflammatory signaling cascades in the macrophages, resulting in inflammation via secretion of TNF-α.

Possible Homo sapiens genes, matched automatically to the figure's text: MYD88, TNF, HMGB1
